Polypeptide chain elongation in Rickettsia prowazekii (strain Madrid E)

Class: Protein biosynthesis

Member: Elongation factor P, gene efp (RP238), UniProt Q9ZDT7
  Location: Cytoplasm
  Function: Involved in peptide bond synthesis. Stimulates efficient translation and peptide-bond synthesis on native or reconstituted 70S ribosomes in vitro. Probably functions indirectly by altering the affinity of the ribosome for aminoacyl-tRNA, thus increasing their reactivity as acceptors for peptidyl transferase (By similarity).
